Tetrahydrofolate interconversion in Candida albicans (Yeast)

Class: One-carbon metabolism

Member: Serine hydroxymethyltransferase, mitochondrial, gene SHM1, UniProt O13425, EC 2.1.2.1
  (6R)-5,10-methylene-5,6,7,8-tetrahydrofolate + glycine + H2O = (6S)-5,6,7,8-tetrahydrofolate + L-serine [RHEA:15481]
  Cofactors: pyridoxal 5'-phosphate
  Location: Mitochondrion
  Function: Interconversion of serine and glycine.
